Curated chemical-gene interactions, Comparative Toxicogenomics Database
Organism: Mus musculus

Interactions in context:
- the compound inhibits the reaction [Cadmium Chloride results in increased expression of BAD protein] (PMID 21420465)
- the compound inhibits the reaction [Cadmium Chloride results in decreased expression of BCL2 protein] (PMID 21420465)
- the compound inhibits the reaction [Cadmium Chloride results in increased expression of BID protein] (PMID 21420465)
- the compound inhibits the reaction [Cadmium Chloride results in increased cleavage of CASP3 protein] (PMID 21420465)
- the compound inhibits the reaction [Cadmium Chloride results in increased expression of CASP8 protein] (PMID 21420465)
- the compound inhibits the reaction [Cadmium Chloride results in increased activity of CASP9 protein] (PMID 21420465)
- the compound inhibits the reaction [Cadmium Chloride results in decreased activity of CAT protein] (PMID 21420465)
- the compound inhibits the reaction [sodium arsenite affects the activity of CAT protein] (PMID 18434106)
- the compound inhibits the reaction [sodium arsenite results in decreased activity of CAT protein] (PMID 18273903)
- the compound inhibits the reaction [Cadmium Chloride results in increased phosphorylation of CHUK protein] (PMID 21420465)
- the compound inhibits the reaction [Cadmium Chloride results in increased expression of FAS protein] (PMID 21420465)
- the compound inhibits the reaction [Cadmium Chloride results in decreased activity of GSR protein] (PMID 21420465)
- the compound inhibits the reaction [sodium arsenite affects the activity of GSR protein] (PMID 18434106)
- the compound inhibits the reaction [sodium arsenite results in decreased activity of GSR protein] (PMID 18273903)
- the compound inhibits the reaction [Cadmium Chloride results in increased phosphorylation of IKBKB protein] (PMID 21420465)
- the compound inhibits the reaction [Cadmium Chloride results in increased degradation of and results in decreased expression of NFKBIA protein] (PMID 21420465)
- the compound inhibits the reaction [Cadmium Chloride results in increased cleavage of PARP1 protein] (PMID 21420465)
- the compound inhibits the reaction [Cadmium Chloride results in increased expression of RELA protein] (PMID 21420465)

Effects on cell and tissue processes:
- the compound inhibits the reaction [sodium arsenite affects cholesterol homeostasis], in Serum (PMID 18197399)
- the compound inhibits the reaction [sodium arsenite affects response to oxidative stress], in Heart (PMID 18197399)
- the compound inhibits the reaction [sodium arsenite affects response to sodium arsenite], in Heart (PMID 18197399)

Compound: arjunolic acid (MeSH C061640)
